Protein glycosylation in Plasmodium falciparum (isolate NF54)

Class: Protein modification

Member: GDP-fucose protein O-fucosyltransferase 2, gene POFUT2, UniProt W7K6N5, EC 2.4.1.221
  L-seryl-[protein] + GDP-beta-L-fucose => 3-O-(alpha-L-fucosyl)-L-seryl-[protein] + GDP + H(+) [RHEA:63644]
  L-threonyl-[protein] + GDP-beta-L-fucose => 3-O-(alpha-L-fucosyl)-L-threonyl-[protein] + GDP + H(+) [RHEA:70491]
  Location: Endoplasmic reticulum
  Function: Catalyzes the reaction that attaches fucose through an O-glycosidic linkage to a conserved serine or threonine residue in the consensus sequence C1-X-X-S/T-C2 of thrombospondin type I repeats (TSRs) where C1 and C2 are the first and second cysteines of the repeat, respectively (By similarity). O-fucosylates sporozoite proteins CSP and TRAP (By similarity). O-fucosylation regulates stability and intracellular trafficking of TRAP but not of CSP (PubMed:28916755). Probably by regulating protein O-fucosylation, may play a role in parasite transmission to the mosquito vector and/or infection of the vertebrate host hepatocytes; however, POFUT2 involvement in transmission/infection is controversial (PubMed:28916755, PubMed:31334132).
  Evidence for the pathway: by similarity
